iYO844: Biomass and maintenance functions
Organism: Bacillus subtilis subsp. subtilis str. 168
2 reactions.

1. ATP maintenance requirement, EC 3.6.1.5, 3.6.3.34, 3.6.3.20, 3.6.3.53, 3.6.3.8, 3.6.3.32, 3.6.4.12, 3.6.3.48, 3.6.3.40, 3.6.3.9, 3.6.3.23, 3.6.3.22, 3.6.3.54, 3.6.3.1, 3.6.1.8, 3.6.3.29, 3.6.3.17, 3.6.3.50, 3.6.3.39, 3.6.3.19, 3.6.3.4, 3.6.3.35, 3.6.3.16, 3.6.4.4, 3.6.3.37, 3.6.4.8, 3.6.3.31, 3.6.3.6, 3.6.4.5, 3.6.3.52, 3.6.3.2, 3.6.3.14, 3.6.3.51, 3.6.3.25, 3.6.3.38, 3.6.3.33, 3.6.3.43, 3.6.4.10, 3.6.4.13, 3.6.3.3, 3.6.3.10, 3.6.3.24, 3.6.3.44, 3.6.3.15, 3.6.3.5, 3.6.1.3, 3.6.1.15, 3.6.4.2, 3.6.4.3, 3.6.3.42, 3.6.3.11, 3.6.3.28, 3.6.3.30, 3.6.4.1, 3.6.4.11, 3.6.3.47, 3.6.4.6, 3.6.3.36, 3.6.3.21, 3.6.3.12, 3.6.3.18, 3.6.3.26, 3.6.3.27, 3.6.3.7, 3.6.4.9, 3.6.4.7, 3.6.3.46, 3.6.3.41, 3.6.3.49
   ATP + H2O → ADP + H+ + Phosphate  (cytosol)

2. B subtilis biomass  demand
   0.000367 10-Formyltetrahydrofolate + 0.266902 L-Alanine + 0.00467 AMP + 0.193021 L-Arginine + 0.147987 L-Asparagine + 0.148014 L-Aspartate + 105.053 ATP + 0.003205 Calcium + 5e-06 Cardiolipin B subtilis + 0.000251 CDP + 0.001042 CMP + 0.038902 CTP + 0.05699 L-Cysteine + 0.00011 Diglucosyl 1 2 diacylglycerol + 0.022982 DATP + 0.01738 DCTP + 0.017398 DGTP + 0.022899 DTTP + 0.00345 Iron (Fe3+) + 0.00018 GDP + 0.260335 L-Glutamine + 0.260378 L-Glutamate + 0.408288 Glycine + 0.000503 GMP + 0.003624 Glycerol teichoic acid n45 unlinked unsubstituted + 0.002347 Glycerol teichoic acid n45 unlinked D ala substituted + 0.001819 Glycerol teichoic acid n45 unlinked glucose substituted + 0.062667 GTP + 105 H2O + 0.081739 L-Histidine + 0.269905 L-Isoleucine + 0.706312 Potassium + 0.346445 L-Leucine + 7e-06 Lipoteichoic acid n24 linked glucose substituted + 6e-06 Lipoteichoic acid n24 linked N acetyl D glucosamine + 1.8e-05 Lipoteichoic acid n24 linked D alanine substituted + 1.5e-05 Lipoteichoic acid n24 linked unsubstituted + 0.323093 L-Lysine + 2.2e-05 Lysylphophatidylglycerol + 8.6e-05 Monoglucosyl 1 2 diacylglycerol + 0.113326 L-Methionine + 0.101714 Magnesium + 0.000266 Menaquinol 7 + 0.016164 Nicotinamide adenine dinucleotide + 0.000934 Nicotinamide adenine dinucleotide phosphate + 0.000216 Nicotinamide adenine dinucleotide phosphate - reduced + 0.101817 Peptidoglycan subunit of Bacillus subtilis + 0.000176 Phosphatidylglycerol B subtils + 0.175939 L-Phenylalanine + 0.000918 Diphosphate + 0.160642 L-Proline + 0.00056 Phosphatidylethanolamine B subtilis + 0.216213 L-Serine + 6.6e-05 Triglucosyl 1 2 diacylglycerol + 0.003112 Minor teichoic acid acetylgalactosamine glucose phosphate n30 + 0.186317 L-Threonine + 0.054336 L-Tryptophan + 0.110824 L-Tyrosine + 0.041501 UTP + 0.306734 L-Valine → 104.997 ADP + 105 H+ + 104.986 Phosphate  (cytosol)